(GlcNAc)5(Man)3(Asn)1 (cpd21705) in ModelSEED biochemistry

KEGG G10818

Formed in:
- UDP-N-acetylglucosamine + (GlcNAc)4(Man)3(Asn)1 <=> UDP + (GlcNAc)5(Man)3(Asn)1 (rxn39840)
Consumed in:
- UDP-N-acetylglucosamine + (GlcNAc)5(Man)3(Asn)1 <=> UDP + (GlcNAc)6(Man)3(Asn)1 (rxn39842)